Reaction: NADH (MNXM10) + H(+) (MNXM1) + L-xylo-3-hexulose (MNXM8830) = galactitol (MNXM1233) + NAD(+) (MNXM8)
Mass and charge balanced.
Compounds:
- NADH (MNXM10; chebi:57945), C21H27N7O14P2, charge -2, SMILES NC(=O)C1=CN([C@@H]2O[C@H](COP(=O)([O-])OP(=O)([O-])OC[C@H]3O[C@@H](N4C=NC5=C4N=CN=C5N)[C@H](O)[C@@H]3O)[C@@H](O)[C@H]2O)C=CC1
- H(+) (MNXM1; mnx:PROTON), H, charge 1, SMILES [H+]
- L-xylo-3-hexulose (MNXM8830; chebi:134214), C6H12O6, charge 0, SMILES O=C([C@H](O)CO)[C@H](O)[C@@H](O)CO
- galactitol (MNXM1233; chebi:16813), C6H14O6, charge 0, SMILES OC[C@@H](O)[C@H](O)[C@H](O)[C@@H](O)CO
- NAD(+) (MNXM8; chebi:57540), C21H26N7O14P2, charge -1, SMILES NC(=O)C1=CC=C[N+]([C@@H]2O[C@H](COP(=O)([O-])OP(=O)([O-])OC[C@H]3O[C@@H](N4C=NC5=C4N=CN=C5N)[C@H](O)[C@@H]3O)[C@@H](O)[C@H]2O)=C1

The same reaction in each source database:
- MetaCyc: galactitol + NAD+ <=> L-xylo-3-hexulose + NADH + H+
- SABIO-RK: NADH + H+ + L-Xylo-3-hexulose = NAD+ + Galactitol
- ModelSEED: NAD + Dulcose = NADH + H+ + L-xylo-3-hexulose

Names: D-galactitol dehydrogenase; RXN-12079.c; L-arabinitol 4-dehydrogenase
EC numbers: 1.1.1; 1.1.1.-; 1.1.1.12 (L-arabinitol 4-dehydrogenase)
Source identifiers: MetaCyc RXN-12079, SABIO-RK 7947, ModelSEED rxn22377
MetaNetX MNXR117337
